3-oxochol-4-en-24-oyl-CoA (cpd41513) in ModelSEED biochemistry

formula C45H66N7O18P3S, charge -4; SMILES C[C@H](CCC(=O)SCCNC(=O)CCNC(=O)[C@H](O)C(C)(C)COP(=O)([O-])OP(=O)([O-])OC[C@H]1O[C@@H](n2cnc3c(N)ncnc32)[C@H](O)[C@@H]1OP(=O)([O-])[O-])[C@H]1CC[C@H]2[C@@H]3CCC4=CC(=O)CC[C@]4(C)[C@H]3CC[C@]12C; InChIKey VVQGMUPGBRZRFY-ABDXREKHSA-J

Synonyms: 3-OCO-CoA(4-); 3-oxo-26,27-bisnorchol-4-en-24-oyl-CoA(4-); 3-oxo-26,27-bisnorchol-4-en-24-oyl-coenzyme A(4-); 3-oxochol-4-en-24-oyl-coenzyme A(4-)

ChEBI 86412

Formed in:
- NAD + 3-oxocholan-24-oyl-CoA <=> NADH + H+ + 3-oxochol-4-en-24-oyl-CoA (rxn50026)
Consumed in:
- Sulfur-Acceptors + 3-oxochol-4-en-24-oyl-CoA <=> 2 H+ + 3-oxochol-4,22-dien-24-oyl-CoA + Donor-H2 (rxn52328)
- NAD + 3-oxochol-4-en-24-oyl-CoA <=> NADH + H+ + 3-oxo-delta4,6-7-deoxy-chenodeoxycholoyl-CoA (rxn54136)